ARID4B: pathway-derived functional interactions
Reactome functional interaction network. Organism: Homo sapiens.

- ARID4B acts on [catalysis] H3-3A, H3C1, H3C15, H4C1.
- ARID4B is acted on by [expression control] EGR1.
- ARID4B is functionally linked, without direction, to [same complex, same reaction, shared input] HDAC1, HDAC2.
- ARID4B is functionally linked, without direction, to [same complex, same reaction] ARID4A, BRMS1, RBBP4, RBBP7, SAP18, SAP30, SAP30L, SUDS3.
- ARID4B is functionally linked, without direction, to [same complex, shared input] BAZ2A, DNMT1, DNMT3B, SMARCA5.
- ARID4B is functionally linked, without direction, to [same complex] SAP130, SAP30BP, SIN3A.
- ARID4B is functionally linked, without direction, to [same reaction] CHD3, CHD4, HMG20B, KDM1A, MBD3, MTA1, MTA2, MTA3, PHF21A, RCOR1, REST.
- ARID4B is functionally linked, without direction, to [shared input] TTF1.